GDF
Organism: Homo sapiens
Source: CellChatDB, pathway

Members (5):
GDF10, GDF11, GDF15, GDF9, TGFBR2